Pathway figure: Boswellic acid induces epigenetic alterations by modulating DNA methylation in colorectal cancer cells
Paper: Boswellic acid induces epigenetic alterations by modulating DNA methylation in colorectal cancer cells. Yan Shen, et al. Cancer Biol Ther. 2012 May 1;13(7):542-552. PMC3364790, F4
Possible Homo sapiens genes, matched automatically to the figure's text: CP, TAL2, FGB, LSP1, EDA, EHF

Caption: Figure 4. The pathway analysis revealed the most affected molecular pathway by AKBA. (A) The pathway analysis revealed that CRC metastasis signaling was among one of the top five canonical pathways that served as a target of AKBA-induced demethylation in CRC cells. (B) An illustration from Ingenuity Pathway Analysis (IPA) demonstrating the biological relationship between demethylated and overexpressed genes from the 3 genes clusters. Green bolded BM represents the genes that are described as biomarkers of CRC, Orange Fx represents the genes that have direct function in CRC, and CP represents the canonical pathway involved in CRC metastasis signaling. One of the genes, SMPD3, which was found within the most demethylated gene group “cluster 1” in the methylation microarray analysis and subsequently confirmed in our validation analysis (expression by qRT-PCR and methylation by qMSP), is marked with “*” in red. Density of red color of icons and the number below the icons represents the fold change of gene expression induced by AKBA obtained in our genome-wide gene expression analysis.
